Regulon: AraC regulon
Organism: Enterobacter sp. 638
Source: RegPrecise 3
Regulator type: Transcription factor
Regulation mode: activator (repressor)
Size: 12 genes in 5 operons
Method: comparative genomics reconstruction; positions are relative to the first gene's start codon
Biological process: Arabinose utilization
Effector: Arabinose
Regulator family: AraC
Regulator locus tag: Ent638_0611
Regulog: AraC - Enterobacterales

Regulated operons:
- araC. Sites: TCAGGCAGGATCCGCTA-(4)-TATGGATTAAATTGCTG at -276 (score 8.1); TGTGGACATTTCTGCCG-(4)-TATAGACACTTTTGTTA at -202 (score 8.6). Genes: araC (Ent638_0611): Arabinose operon regulatory protein, AraC family.
- araF-araG-araH. Sites: CAGGGACTTCTTAGCTG-(4)-TATGGATAATCTTGCTT at -283 (score 7.6); TATGTCATTTCTCGCTG-(4)-TATGCACGCAATTACTG at -208 (score 7.1). Genes: araF (Ent638_2476): L-arabinose-binding periplasmic protein precursor AraF (TC 3.A.1.2.2); araG (Ent638_2475): L-arabinose transport ATP-binding protein AraG (TC 3.A.1.2.2); araH (Ent638_2474): L-arabinose transport system permease protein (TC 3.A.1.2.2).
- araB-araA-araD. Sites: TAACAAAAGTGTCTATA-(4)-CGGCAGAAATGTCCACA at -172 (score 8.6); CAGCAATTTAATCCATA-(4)-TAGCGGATCCTGCCTGA at -98 (score 8.1). Genes: araB (Ent638_0610): Ribulokinase (EC 2.7.1.16); araA (Ent638_0609): L-arabinose isomerase (EC 5.3.1.4); araD (Ent638_0608): L-ribulose-5-phosphate 4-epimerase (EC 5.1.3.4).
- ytfQ-ytfR-ytfT-yjfF. Site: TGACAGGAAAATCCATA-(4)-TAGCCACATATTCAATG at -189 (score 7.3). Genes: ytfQ (Ent638_0412): Galactose/arabinose ABC transport system, periplasmic binding protein YtfQ precursor; ytfR (Ent638_0413): Galactose/arabinose ABC transport system, ATP-binding protein YtfR (EC 3.6.3.17); ytfT (Ent638_0414): Galactose/arabinose ABC transport system, permease protein YtfT; yjfF (Ent638_0415): Galactose/arabinose ABC transport system, permease protein YjfF.
- araE. Sites: TATAAATTAAGTATTTA-(4)-TAAATGATGATTATTCA at -179 (score 4.6); TAAATGATGATTATTCA-(4)-AAGTTTAAATTGGAATA at -158 (score 4.8). Genes: araE (Ent638_3294): Low-affinity L-arabinose transport system proton symport protein.
